Dennd2a: innate immunity interactions
Curated in InnateDB. Organism: Mus musculus.

Dennd2a interacts with Irf8 (physical association; Dennd2a dna). chromatin immunoprecipitation array, macrophage, ascites, PMID 21731497